A compound

Properties:
* Formula: C15H17NO4
* Exact mass: 275.1158
* Mol weight: 275.30

Classification:
* Phytochemical compounds > Alkaloids > Alkaloids derived from tryptophan and anthranilic acid > Quinoline alkaloids

This compound is Dubinidine.
KEGG compound C10662

Cross-references:
* CAS: 22964-77-8
* PubChem: 12845
* ChEBI: 4722
* KNApSAcK: C00002153
* J-GLOBAL: J2.774.582B
